MNXR180948: rhodopsin photoisomerase (spontaneous, light-requiring)

Reaction: 8 Photon (451 to 526 nm, blue/green) + 5 Rhodopsin = 5 Bathorhodopsin
Not balanced or not checked.
Compounds:
- Photon (451 to 526 nm, blue/green) (MNXM145818; biggM:photon490)
- Rhodopsin (MNXM734358; seedM:cpd11750), C20H28*, charge 0, SMILES [*]=C/C=C(C)/C=C\C=C(C)\C=C\C1=C(C)CCCC1(C)C
- Bathorhodopsin (MNXM735302; seedM:cpd03510), C20H28*, charge 0, SMILES [*]=C/C=C(C)/C=C/C=C(C)/C=C/C1=C(C)CCCC1(C)C

The same reaction in each source database:
- ModelSEED rxn35466 (rhodopsin photoisomerase (spontaneous, light-requiring); R_RHODOPSINI): Rhodopsin + 1.6 photon (451 to 526 nm, blue/green) = Bathorhodopsin
